Transcription factor: Wnt5a (WNT family member 5A)
Species: Mus musculus
Database: TRRUST v2
Content: regulatory links found by sentence-based text mining and checked by hand

Activated targets (2):
- Ptx3 (pentraxin related gene): PMID 14557550
- Ret (ret proto-oncogene): PMID 14557550
